Model of the regulatory pathways of root greening after shoot removal
Shoot Removal Induces Chloroplast Development in Roots via Cytokinin Signaling. Koichi Kobayashi, et al. Plant Physiol. 2017 Apr;173(4):2340-2355. PMC5373043, F8

Model of the regulatory pathways of root greening after shoot removal. Chloroplast development in roots is positively regulated by cytokinin signaling via the His kinases AHK2 and AHK3 and negatively regulated by auxin signaling via INDOLE-3-ACETIC ACID INDUCIBLE14 (IAA14) and AUXIN RESPONSE FACTORs (ARFs). In intact roots, auxin transported from the shoot represses chloroplast development, but in detached roots, the negative auxin regulation is attenuated, and the wound-responsive transcription factor WIND1 is induced in response to shoot removal and activates the type B ARR-mediated cytokinin signaling pathway. Several transcription factors associated with chloroplast development (HY5, GNC, GNL, and GLK2) function downstream of auxin/cytokinin signaling to directly and indirectly up-regulate nucleus- and plastid-encoded genes associated with chloroplast development. Type B ARRs also directly regulate some photosynthesis-associated nuclear genes and induce accumulation and photosynthetic activation in roots. Arrows and bars represent positive and negative regulation, respectively.

Candidate Homo sapiens genes, from OCR of the figure and alias matching: HK3, HK2
